Reaction: (2R)-3-phosphoglycerate (MNXM727604) + phosphate (MNXM9) = (2R)-2,3-bisphosphoglycerate (MNXM892) + H2O (WATER)
Mass and charge balanced.
Compounds:
- (2R)-3-phosphoglycerate (MNXM727604; chebi:58272), C3H4O7P, charge -3, SMILES O=C([O-])[C@H](O)COP(=O)([O-])[O-]
- phosphate (MNXM9; chebi:43474), HO4P, charge -2, SMILES [H]OP(=O)([O-])[O-]
- (2R)-2,3-bisphosphoglycerate (MNXM892; chebi:58248), C3H3O10P2, charge -5, SMILES O=C([O-])[C@@H](COP(=O)([O-])[O-])OP(=O)([O-])[O-]
- H2O (WATER; mnx:WATER), H2O, charge 0, SMILES [H]O[H]

The same reaction in each source database:
- BiGG: 3-Phospho-D-glycerate + Phosphate = H2O H2O + 2 3 Disphospho D glycerate C3H3O10P2
- SABIO-RK: H2O + 2,3-Bisphosphoglycerate = Glycerate 3-phosphate + Phosphate
- SABIO-RK: H2O + 2,3-Bisphospho-D-glycerate = Phosphate + 3-Phospho-D-glycerate
- ModelSEED: H2O + DPG = Phosphate + 3-Phosphoglycerate
- VMH: Water + 2,3-bisphosphonato-D-glycerate(5-) => hydrogenphosphate + 3-Phospho-D-glycerate

Names: Diphosphoglycerate phosphatase; 2,3-bisphospho-D-glycerate 2-phosphohydrolase; 2,3-bisphosphoglycerate phosphatase; 2,3-diphosphoglycerate phosphatase; 2,3-diphosphoglyceric acid phosphatase; 3-Phospho-D-glycerate 1,2-phosphomutase; R01516; bisphosphoglycerate phosphatase; diphosphoglycerate phosphatase; glycerate-2,3-diphosphate phosphatase; phosphoglycerate mutase (2,3-diphosphoglycerate-dependent); bisphosphoglycerate mutase
EC numbers: 3.1.3.13 (Deleted entry); 5.4.2.11 (phosphoglycerate mutase (2,3-diphosphoglycerate-dependent)); 5.4.2.4 (bisphosphoglycerate mutase)
Source identifiers: BiGG DPGase, SABIO-RK 1686, SABIO-RK 8953, ModelSEED rxn01104, VMH DPGase
MetaNetX MNXR126095
